# Nystatin (JP18/USP/INN)
KEGG drug D00202
Also called: Mycostatin (TN)

Properties:
* Formula: C47H75NO17
* Exact mass: 925.5035
* Mol weight: 926.09
* Type: PK
* Source: Streptomyces noursei
* Sequence: 0 Mak  1 Mtk  2 Mtd  3 Mad  4 Mae  5 Mad  6 Mad  7 Mad  8 Mad 9 Mak  10 Mak  11 Mtk  12 Man  13 Mak  14 Mae  15 Mak  16 Mak 17 Mak  18 Man

Efficacy:
* Antibiotic, Antifungal

Diseases:
* Candidiasis

Targets:
* Ergosterol

Products:
* KLAYESTA (Epic Pharma), MYCOSTATIN (Direct_Rx), NYAMYC (Upsher-Smith Laboratories), NYSTATIN (A-S Medication Solutions), NYSTATIN (A-S Medication Solutions), NYSTATIN (A-S Medication Solutions), NYSTATIN (A-S Medication Solutions), NYSTATIN (A-S Medication Solutions), NYSTATIN (A-S Medication Solutions), NYSTATIN (A-S Medication Solutions), NYSTATIN (ATLANTIC BIOLOGICALS CORP.), NYSTATIN (ATLANTIC BIOLOGICALS CORP.), NYSTATIN (ATLANTIC BIOLOGICALS CORP.), NYSTATIN (ATLANTIC BIOLOGICALS CORP.), NYSTATIN (Actavis Pharma), NYSTATIN (American Health Packaging), NYSTATIN (Aurobindo Pharma Limited), NYSTATIN (AvKARE), NYSTATIN (Bryant Ranch Prepack), NYSTATIN (Bryant Ranch Prepack), NYSTATIN (Bryant Ranch Prepack), NYSTATIN (Bryant Ranch Prepack), NYSTATIN (Bryant Ranch Prepack), NYSTATIN (Bryant Ranch Prepack), NYSTATIN (Bryant Ranch Prepack), NYSTATIN (Bryant Ranch Prepack), NYSTATIN (Bryant Ranch Prepack), NYSTATIN (Bryant Ranch Prepack), NYSTATIN (Cardinal Health 107), NYSTATIN (Cardinal Health 107), NYSTATIN (Chartwell RX), NYSTATIN (Chartwell RX), NYSTATIN (Cosette Pharmaceuticals), NYSTATIN (Cosette Pharmaceuticals), NYSTATIN (DIRECT RX), NYSTATIN (Dr. Reddy's Labratories), NYSTATIN (Heritage Pharmaceuticals Inc. d/b/a Avet Pharmaceuticals), NYSTATIN (Leading Pharma), NYSTATIN (Leading Pharma), NYSTATIN (Leading Pharma), NYSTATIN (Lupin Pharmaceuticals), NYSTATIN (Macleods Pharmaceuticals Limited), NYSTATIN (Macleods Pharmaceuticals Limited), NYSTATIN (Major Pharmaceuticals), NYSTATIN (Mayne Pharma), NYSTATIN (McKesson Corporation dba SKY Packaging), NYSTATIN (Northstar Rx LLC), NYSTATIN (NuCare Pharmaceuticals), NYSTATIN (NuCare Pharmaceuticals), NYSTATIN (NuCare Pharmaceuticals), NYSTATIN (NuCare Pharmaceuticals), NYSTATIN (NuCare Pharmaceuticals), NYSTATIN (PAI Holdings), NYSTATIN (PAI Holdings), NYSTATIN (Padagis Israel Pharmaceuticals), NYSTATIN (Padagis Israel Pharmaceuticals), NYSTATIN (Pharmaceutical Associates), NYSTATIN (Preferred Pharmaceuticals), NYSTATIN (Preferred Pharmaceuticals), NYSTATIN (Preferred Pharmaceuticals), NYSTATIN (Proficient Rx LP), NYSTATIN (Proficient Rx LP), NYSTATIN (Proficient Rx LP), NYSTATIN (Proficient Rx LP), NYSTATIN (Proficient Rx LP), NYSTATIN (Proficient Rx LP), NYSTATIN (Proficient Rx LP), NYSTATIN (RedPharm Drug), NYSTATIN (RedPharm Drug), NYSTATIN (RedPharm Drug), NYSTATIN (Redpharm Drug), NYSTATIN (Redpharm Drug), NYSTATIN (Sun Pharmaceutical Industries), NYSTATIN (Taro Pharmaceuticals U.S.A.), NYSTATIN (Teva Pharmaceuticals USA), NYSTATIN (Torrent Pharmaceuticals Limited), NYSTATIN (Torrent Pharmaceuticals Limited), NYSTATIN (Viona Pharmaceuticals), NYSTATIN (Zydus Lifesciences Limited), NYSTATIN (Zydus Lifesciences Limited), NYSTATIN (Zydus Pharmaceuticals USA), NYSTATIN CREAM (Crown Laboratories), NYSTATIN TOPICAL POWDER (Epic Pharma), NYSTATIN TOPICAL POWDER (Epic Pharma), NYSTOP (Bryant Ranch Prepack), NYSTOP (Bryant Ranch Prepack), NYSTOP (Bryant Ranch Prepack), NYSTOP (Bryant Ranch Prepack), NYSTOP (Padagis US LLC)

Classification:
* Anatomical Therapeutic Chemical (ATC) classification > A ALIMENTARY TRACT AND METABOLISM > A07 ANTIDIARRHEALS, INTESTINAL ANTIINFLAMMATORY/ANTIINFECTIVE AGENTS > A07A INTESTINAL ANTIINFECTIVES > A07AA Antibiotics > A07AA02 Nystatin
* Anatomical Therapeutic Chemical (ATC) classification > D DERMATOLOGICALS > D01 ANTIFUNGALS FOR DERMATOLOGICAL USE > D01A ANTIFUNGALS FOR TOPICAL USE > D01AA Antibiotics > D01AA01 Nystatin
* Anatomical Therapeutic Chemical (ATC) classification > G GENITO URINARY SYSTEM AND SEX HORMONES > G01 GYNECOLOGICAL ANTIINFECTIVES AND ANTISEPTICS > G01A ANTIINFECTIVES AND ANTISEPTICS, EXCL. COMBINATIONS WITH CORTICOSTEROIDS > G01AA Antibiotics > G01AA01 Nystatin
* USP drug classification > Antifungals > Nystatin
* USP drug classification > Dermatological Agents > Topical Anti-infectives > Antifungals, Dermatological > Nystatin
* Risk category of Japanese OTC drugs > Second-class OTC drugs > Inorganic and organic chemicals > Nystatin
* Antimicrobials > Antifungals > Cell membrane function inhibitor > Polyene macrolide
* Antimicrobials abbreviations > Antifungals > Cell membrane function inhibitor > Polyene macrolide
* Drugs listed in the Japanese Pharmacopoeia > Chemicals

Comment:
* Polyene
* Same as: C06572
* ATC code: A07AA02 D01AA01 G01AA01
* Product: D00202<US>
* Product (mixture): D10299<US>

Cross-references:
* CAS: 1400-61-9
* PubChem: 7847270
* ChEBI: 7660
* LigandBox: D00202
* NIKKAJI: J9.846I
